Caption: The two reactions catalyzed by the gene product of the Tu-CAS gene are marked by an orange background and are indicated by CYS and CAS. CAS detoxifies cyanide by incorporation into cysteine forming β-cyanoalanine, which can be further metabolized by nitrilases. CYS catalyzes the second step of the cysteine synthesis pathway in bacteria and plants, after serine is converted to O-acetylserine.DOI: http://dx.doi.org/10.7554/eLife.02365.003
Paper: A gene horizontally transferred from bacteria protects arthropods from host plant cyanide poisoning. Nicky Wybouw, et al. eLife. 2014;3:e02365. PMC4011162, F1
Pathway figure: Schematic overview of the cysteine biosynthesis pathway in Metazoa (purple) and Plants/Bacteria (blue), the release of HCN during plant cyanogenesis (green) and the main HCN detoxification pathway in arthropods (red)
